Reaction: ethanol (MNXM1108092) + PQQ (Pyrroloquinoline-quinone) oxidized form (MNXM148457) = PQQ (pyrroloquinoline-quinone) reduced form (MNXM148458) + acetaldehyde (MNXM75)
Not balanced or not checked.
Compounds:
- ethanol (MNXM1108092; chebi:16236), C2H6O, charge 0, SMILES CCO
- PQQ (Pyrroloquinoline-quinone) oxidized form (MNXM148457; biggM:pqqox)
- PQQ (pyrroloquinoline-quinone) reduced form (MNXM148458; biggM:pqqrd)
- acetaldehyde (MNXM75; chebi:15343), C2H4O, charge 0, SMILES CC=O

The same reaction in each source database:
- BiGG: H+ + Acetaldehyde + PQQ (pyrroloquinoline-quinone) reduced form = Ethanol + PQQ (Pyrroloquinoline-quinone) oxidized form
- ModelSEED: Ethanol + PQQ (Pyrroloquinoline-quinone) oxidized form = 2 H+ + Acetaldehyde + PQQ (pyrroloquinoline-quinone) reduced form

Names: Alcohol dehydrogenase; alcohol dehydrogenase; R_ALCDH(pqq)g; R_ALCDH_LPAREN_pqq_RPAREN_x

Source identifiers: BiGG ALCDH_pqq_x, ModelSEED rxn34195, ModelSEED rxn35217
MetaNetX MNXR95730
